Receptor: PLA2R1
Organism: Homo sapiens
Protein name: Secretory phospholipase A2 receptor

Ligands in cell-cell communication lists:
PLA2G10 (Group 10 secretory phospholipase A2): listed by Baccin 2019 (via LIANA), CellTalkDB, Cellinker (via LIANA), ConnectomeDB2025, EMBRACE (via LIANA), LIANA consensus, LRdb, NicheNet v2, OmniPath ligrecextra, Ramilowski 2015, connectomeDB2020, iTALK; secreted ligand; inferred from the human pair; literature supported; PMID 26198319, 32196115, 11019817, 10922494
PLA2G1B (Phospholipase A2): listed by ConnectomeDB2025; inferred from the human pair; PMID 10922494